BTRC: pathway-derived functional interactions
Reactome functional interaction network. Organism: Homo sapiens.

- BTRC acts on [activation, catalysis, same complex, shared input] NFKB1, NFKBIA, RELA.
- BTRC acts on [activation, catalysis] GLI2.
- BTRC acts on [activation, same complex, shared input] APC, CTNNB1, NFKB2, RELB.
- BTRC acts on [activation] HDAC3, TP63.
- BTRC acts on [catalysis, same complex, shared input] UBE2A.
- BTRC acts on [catalysis, shared input] UBA3, UBE2D1, UBE2D2.
- BTRC acts on [catalysis] GLI1, GLI3, SUFU.
- BTRC acts on and is acted on by [catalysis, same complex, shared input] CCDC22, COMMD1, CUL1, DCUN1D3, FBXW7, RBX1, RPS27A, SKP1, UBA52, UBB, UBC.
- BTRC acts on and is acted on by [catalysis, shared input] CCNF, DTX3L, FBXL12, FBXL13, FBXL14, FBXL15, FBXL16, FBXL18, FBXL19, FBXL20, FBXL21P, FBXL22, FBXL3, FBXL4, FBXL5, FBXL7, FBXL8, FBXO10, FBXO11, FBXO15, FBXO17, FBXO2, FBXO21, FBXO22, FBXO27, FBXO30, FBXO31, FBXO32, FBXO4, FBXO40, FBXO41, FBXO44, FBXO6, FBXO7, FBXO9, FBXW10, FBXW11, FBXW12, FBXW2, FBXW4, FBXW5, FBXW8, FBXW9, HECTD2, HERC5, HERC6, HUWE1, LMO7, LONRF1, MIB2, MYLIP, NEDD4L, RBBP6, RBCK1, RLIM, RNF114, RNF115, RNF144B, RNF19A, RNF19B, RNF213, RNF217, SIAH1, SIAH2, SKP2, SMURF2, SPSB1, TRIM21, TRIM36, TRIM69, TRIP12, UBR2, UNKL, WSB1, ZNRF1, ZNRF2.
- BTRC is acted on by [catalysis, inhibition, same complex, shared input] DCUN1D1, NEDD8, UBE2M.
- BTRC is acted on by [catalysis] ADRM1, COPS2, COPS3, COPS4, COPS5, COPS6, COPS7A, COPS7B, COPS8, GPS1, PSMA1, PSMA2, PSMA3, PSMA4, PSMA5, PSMA6, PSMA7, PSMB1, PSMB2, PSMB3, PSMB4, PSMB5, PSMB6, PSMB7, PSMC1, PSMC2, PSMC3, PSMC4, PSMC5, PSMC6, PSMD1, PSMD11, PSMD12, PSMD13, PSMD14, PSMD2, PSMD3, PSMD6, PSMD7, PSMD8, SEM1.
- BTRC is acted on by [expression control] EP300, SMAD3, SMAD4.
- BTRC is functionally linked, without direction, to [same complex, same reaction, shared input] CSH1, GH1, GH2, JAK2, PRL, PRLR.
- BTRC is functionally linked, without direction, to [same complex, shared input] AMER1, APC2, AXIN1, BORA, CAND1, CD4, CDC20, CHUK, CSNK1A1, CSNK1D, CSNK1E, CSNK1G2, CSNK1G3, CTBP1, FBXO5, FZR1, GSK3B, LEF1, MAP3K14, MAP3K8, NFKBIB, NFKBIE, PER1, PER2, PPP2CB, PPP2R5A, PPP2R5B, PPP2R5C, PPP2R5D, PPP2R5E, REL, TCF7L2, TNIP2, TRRAP.
- BTRC is functionally linked, without direction, to [same reaction] TNF, TNFRSF1A.
- BTRC is functionally linked, without direction, to [shared input] ASH2L, BCL9, BCL9L, HDAC1, KMT2D, MEN1, PYGO1, PYGO2, RBBP5, TLE1.